A KEGG ortholog group

## Reactions catalysed
* Geranylgeranyl diphosphate <=> Copalyl diphosphate (R06298)
* Copalyl diphosphate + H2O <=> Phyllocladan-16alpha-ol + Diphosphate (R09686)

## Pathways
* Diterpenoid biosynthesis (map00904)
* Metabolic pathways (map01100)
* Biosynthesis of secondary metabolites (map01110)

## Functional classification
* Enzymes > 4. Lyases > 4.2  Carbon-oxygen lyases > 4.2.3  Acting on phosphates > 4.2.3.45  phyllocladan-16alpha-ol synthase
* Enzymes > 5. Isomerases > 5.5  Intramolecular lyases > 5.5.1  Intramolecular lyases (only sub-subclass identified to date) > 5.5.1.12  copalyl diphosphate synthase

The ortholog described above: phyllocladan-16alpha-ol/copalyl diphosphate synthase
KEGG ortholog K20514
Symbol: DC1
EC: 4.2.3.45, 5.5.1.12

## Cross-references
* GO: 0050559

## References
* Toyomasu T et al. Identification of diterpene biosynthetic gene clusters and functional analysis of labdane-related diterpene cyclases in Phomopsis amygdali. Biosci Biotechnol Biochem 72:1038-47 (2008) doi:10.1271/bbb.70790
